spectinabilin polyketide synthase system NorB
KEGG ortholog K23748
Symbol: norB
EC: 2.3.1.290

[Functional classification]
KEGG Orthology (KO) > Brite Hierarchies > Protein families: metabolism > Polyketide biosynthesis proteins
Enzymes > 2. Transferases > 2.3  Acyltransferases > 2.3.1  Transferring groups other than aminoacyl groups > 2.3.1.290  spectinabilin polyketide synthase system
Polyketide biosynthesis proteins > Polyketide synthase (PKS) > Modular type I PKS > cis-AT PKS > Spectinabilin PKS

[Cross-references]
COG: COG3321 COG1028 COG0604

[References]
Traitcheva N et al. Non-colinear polyketide biosynthesis in the aureothin and neoaureothin pathways: an evolutionary perspective. Chembiochem 8:1841-9 (2007) doi:10.1002/cbic.200700309
